MNXR157855: reaction in the MetaNetX namespace

Reaction: 2-iminoacetate (MNXM1093215) + H2O (WATER) = glyoxylate (MNXM69) + NH4(+) (MNXM729302)
Not balanced or not checked.
Compounds:
- 2-iminoacetate (MNXM1093215; biggM:i2ac)
- H2O (WATER; mnx:WATER), H2O, charge 0, SMILES [H]O[H]
- glyoxylate (MNXM69; chebi:36655), C2HO3, charge -1, SMILES O=CC(=O)[O-]
- NH4(+) (MNXM729302; chebi:28938), H4N, charge 1, SMILES [H][N+]([H])([H])[H]

The same reaction in each source database:
- BiGG GLYCO: Glyoxylate + Ammonium = H2O H2O + 2-iminoacetate
